# Tiemonium methylsulfate
KEGG drug D08595
Also called: Visceralgine (TN)

Properties:
- Formula: C18H24NO2S. CH3SO4
- Exact mass: 429.1280
- Mol weight: 429.56

Efficacy:
- Antispasmodic, Muscarinic acetylcholine receptor antagonist

Pathways of the targets:
- Calcium signaling pathway (hsa04020)
- Neuroactive ligand-receptor interaction (hsa04080)
- Cholinergic synapse (hsa04725)
- Salivary secretion (hsa04970)
- Gastric acid secretion (hsa04971)

Interactions:
- Drug interaction

Class:
- Neuropsychiatric agent
- DG01491  Muscarinic cholinergic receptor antagonist

Classification:
- Drug groups > Neuropsychiatric agent > DG01491  Muscarinic cholinergic receptor antagonist > DG01254  Tiemonium
- Target-based classification of drugs > G Protein-coupled receptors > Rhodopsin family > Acetylcholine (muscarinic) > CHRM

Comment:
- Chemical structure group: DG01254

Cross-references:
- CAS: 6504-57-0
- PubChem: 96025279
- LigandBox: D08595
- J-GLOBAL: J369.041E
